RHEA:54800: N(tele)-(N(7)-methylguanosine 5'-phospho)-L-histidyl-[protein] + a 5'-end diphospho-(purine-ribonucleoside) in mRNA + H(+) = a 5'-end (N(7)-methyl 5'-triphosphoguanosine)-(purine-ribonucleoside) in mRNA + L-histidyl-[protein]

Left side:
- N(tele)-(N(7)-methylguanosine 5'-phospho)-L-histidyl-[protein]: GENERIC:13995; reactive part N(tele)-(N(7)-methylguanosine 5'-phospho)-L-histidine residue (CHEBI:138334)
- a 5'-end diphospho-(purine-ribonucleoside) in mRNA: GENERIC:13929; reactive part a 5'-diphospho-(purine-ribonucleoside) residue (CHEBI:138276)
- H(+) [hydron]: CHEBI:15378; formula H, charge 1; SMILES [H+]
Right side:
- a 5'-end (N(7)-methyl 5'-triphosphoguanosine)-(purine-ribonucleoside) in mRNA: GENERIC:12925; reactive part a 5'-(N(7)-methyl 5'-triphosphoguanosine)-(purine-ribonucleoside) residue (CHEBI:133968)
- L-histidyl-[protein]: GENERIC:9745; reactive part L-histidine residue (CHEBI:29979)
Reaction SMILES (left to right): *N[C@@H](CC1=CN(P(=O)([O-])OC[C@H]2O[C@@H](N3/C=[N+](/C)C4=C3N=C(N)NC4=O)[C@H](O)[C@@H]2O)C=N1)C(*)=O.*O[C@H]1[C@@H](O)[C@H](*)O[C@@H]1COP(=O)([O-])OP(=O)([O-])[O-].[H+]>>*O[C@H]1[C@@H](O)[C@H](*)O[C@@H]1COP(=O)([O-])OP(=O)([O-])OP(=O)([O-])OC[C@H]1O[C@@H](N2C=[N+](C)C3=C2N=C(N)NC3=O)[C@H](O)[C@@H]1O.*N[C@@H](CC1=CNC=N1)C(*)=O
Status: approved, chemically balanced.

Enzymes curated in Swiss-Prot (33 proteins, 33 organisms):
- Venezuelan equine encephalitis virus (strain P676) (VEEV): Polyprotein P1234 (P36328; experimental; PMID:26041283)
- Venezuelan equine encephalitis virus (strain Trinidad donkey) (VEEV): Polyprotein P1234 (P27282; experimental; PMID:26041283)
- Alphavirus salmon subtype 1 (SAV1) (Salmon pancreas disease virus subtype 1): Polyprotein P1234 (Q8JJX1; by similarity)
- Alphavirus salmon subtype 2 (SAV2) (Sleeping disease virus): Polyprotein P1234 (Q8QL53; by similarity)
- Aura virus (AURAV): Polyprotein P1234 (Q86924; by similarity)
- Barmah forest virus (BFV): Polyprotein P1234 (P87515; by similarity)
- Bebaru virus (BEBV): Polyprotein P1234 (H6STZ4; by similarity)
- Buggy Creek virus (BUGCV): Polyprotein P1234 (H6STZ6; by similarity)
- Chikungunya virus (strain 37997) (CHIKV): Polyprotein P1234 (Q5XXP4; by similarity)
- Chikungunya virus (strain S27-African prototype) (CHIKV): Polyprotein P1234 (Q8JUX6; by similarity)
- Eastern equine encephalitis virus (EEEV) (Eastern equine encephalomyelitis virus): Polyprotein P1234 (Q66580; by similarity)
- Eastern equine encephalitis virus (strain Florida 91-469) (EEEV) (Eastern equine encephalomyelitis virus): Polyprotein P1234 (Q4QXJ8; by similarity)
- Eastern equine encephalitis virus (strain PE-0.0155) (EEEV) (Eastern equine encephalomyelitis virus): Polyprotein P1234 (Q306W6; by similarity)
- Eastern equine encephalitis virus (strain PE-3.0815) (EEEV) (Eastern equine encephalomyelitis virus): Polyprotein P1234 (Q306W8; by similarity)
- Eilat virus (EILV): Polyprotein P1234 (J9U6E6; by similarity)
- Getah virus (GETV): Polyprotein P1234 (Q5Y389; by similarity)
- Mayaro virus (strain Brazil) (MAYV): Polyprotein P1234 (Q8QZ73; by similarity)
- Ndumu virus (NDUV): Polyprotein P1234 (H6SU00; by similarity)
- O'nyong-nyong virus (strain Gulu) (ONNV): Polyprotein P1234 (P13886; by similarity)
- O'nyong-nyong virus (strain Igbo Ora) (ONNV) (Igbo Ora virus): Polyprotein P1234 (O90370; by similarity)
- O'nyong-nyong virus (strain SG650) (ONNV): Polyprotein P1234 (O90368; by similarity)
- Ross river virus (strain NB5092) (RRV): Polyprotein P1234 (P13887; by similarity)
- Ross river virus (strain T48) (RRV): Polyprotein nsP1234 (P13888; by similarity)
- Sagiyama virus (SAGV): Polyprotein P1234 (Q9JGL0; by similarity)
- Semliki forest virus (SFV): Polyprotein P1234 (P08411; by similarity)
- Sindbis virus (SINV): Polyprotein P1234 (P03317; by similarity)
- Sindbis virus subtype Ockelbo (strain Edsbyn 82-5) (OCKV) (Ockelbo virus): Polyprotein P1234 (P27283; by similarity)
- Southern elephant seal virus (SESV): Polyprotein P1234 (H6SU02; by similarity)
- Venezuelan equine encephalitis virus (VEEV): Polyprotein P1234 (Q8V294; by similarity)
- Venezuelan equine encephalitis virus (strain 3880) (VEEV): Polyprotein P1234 (P36327; by similarity)
- Venezuelan equine encephalitis virus (strain Mena II) (VEEV): Polyprotein P1234 (Q9WJC7; by similarity)
- Western equine encephalitis virus (WEEV): Polyprotein P1234 (P13896; by similarity)
- Whataroa virus (WHATV): Polyprotein P1234 (H6SU08; by similarity)

Literature: PMID:26041283, PMID:7831320, PMID:8985362, PMID:22138959
